Pyruvate Dehydrogenase Deficiency (E3)
Source: PathBank, through Pathway Commons. Organism: Homo sapiens.
Genes (21): ACO2, CS, DHTKD1, DLAT, DLD, DLST, FH, IDH3A, IDH3B, IDH3G, MDH1, MPC1, PC, PDHA1, PDHB, SDHA, SDHB, SDHC, SDHD, SUCLG1, SUCLG2
Small molecules (23): (S)-malic acid; 2-oxoglutaric acid; ADP; ATP; Coenzyme A; FAD; FADH2; NAD(+); NADH; QH2; acetyl-CoA; cis-aconitic acid; citric acid; coenzyme Q10; fumaric acid; hydrogencarbonate; hydron; isocitric acid; oxaloacetic acid; phosphate(3-); pyruvic acid; succinic acid; succinyl-CoA
Pathway Commons derived these pairs by rule from the database's reactions. Any PMIDs belong to those reactions, and may not test the pair.

Binary relations derived from the pathway's reactions:
ACO2 catalyses a step that precedes the step catalysed by IDH3A, IDH3B, IDH3G [PMID 1052766, 1946331, 4336621, 10419470, 10601238, 14555658 and 8 more].
CS catalyses a step that precedes the step catalysed by ACO2 [PMID 106132, 1052766, 1946331, 6824331, 9630632, 9792662 and 10 more]; DHTKD1 [PMID 2188967, 6824331, 9727038, 9792662, 9809442, 11752427 and 4 more]; DLAT [PMID 3174635, 6824331, 9045657, 9792662, 9809442, 16049940 and 3 more]; DLD [PMID 106132, 1429740, 1542694, 2188967, 2914958, 3174635 and 24 more]; DLST [PMID 106132, 1542694, 2188967, 6824331, 8076640, 9727038 and 12 more]; PDHA1, PDHB [PMID 3174635, 6824331, 9045657, 9792662, 9809442, 9933076 and 7 more]; SUCLG1, SUCLG2 [PMID 9765291, 9933076, 13783048, 16006620].
DHTKD1 catalyses a step that precedes the step catalysed by SUCLG1, SUCLG2.
DLAT catalyses a step that precedes the step catalysed by CS [PMID 3174635, 6824331, 9045657, 9792662, 9809442, 16049940 and 3 more].
DLD catalyses a step that precedes the step catalysed by CS [PMID 3174635, 6824331, 9045657, 9792662, 9809442, 9933076 and 7 more]; SUCLG1 [PMID 1542694, 8076640, 9765290, 9765291, 10727444, 11477096 and 8 more]; SUCLG2 [PMID 1542694, 8076640, 9765290, 9765291, 10727444, 11477096 and 7 more].
DLST catalyses a step that precedes the step catalysed by SUCLG1 [PMID 1542694, 8076640, 9765290, 9765291, 10727444, 11477096 and 8 more]; SUCLG2 [PMID 1542694, 8076640, 9765290, 9765291, 10727444, 11477096 and 7 more].
FH catalyses a step that precedes the step catalysed by MDH1 [PMID 409634, 6625603, 9933076, 15565635]; SDHA, SDHB, SDHC, SDHD [PMID 6945861, 16774737, 17111171, 17111172].
Each of IDH3A, IDH3B, IDH3G catalyses a step that precedes the step catalysed by DHTKD1; DLD, DLST [PMID 1542694, 4336621, 10601238, 11477096, 14555658, 16737955 and 8 more].
MDH1 catalyses a step that precedes the step catalysed by CS; FH [PMID 9933076, 15565635].
MPC1 catalyses a step that precedes the step catalysed by DLAT, DLD, PDHA1, PDHB [PMID 4822737, 11945601, 12651851, 21908116, 22628558, 25748677 and 5 more]; PC [PMID 4822737, 4826475, 9585002, 9597748, 10229653, 11945601 and 14 more].
PC catalyses a step that precedes the step catalysed by CS [PMID 106132, 4826475, 6548474, 6824331, 9585002, 9597748 and 13 more]; MDH1.
Each of PDHA1, PDHB catalyses a step that precedes the step catalysed by CS [PMID 3174635, 6824331, 9045657, 9792662, 9809442, 9933076 and 7 more].
Each of SDHA, SDHB, SDHC, SDHD catalyses a step that precedes the step catalysed by FH [PMID 6945861, 8200987, 8682198, 14249115, 14946179, 15652751 and 15 more]; SUCLG1, SUCLG2 [PMID 6945861, 9765291].
SUCLG1 catalyses a step that precedes the step catalysed by DHTKD1 [PMID 2188967, 9727038, 9765290, 9765291, 10727444, 11752427 and 6 more]; DLAT [PMID 3174635, 9045657, 9765290, 9765291, 10727444, 13181903 and 5 more]; DLD [PMID 1429740, 1542694, 2188967, 2914958, 3174635, 7918575 and 23 more]; DLST [PMID 1542694, 2188967, 8076640, 9727038, 9765290, 9765291 and 13 more]; PDHA1, PDHB [PMID 3174635, 9045657, 9765290, 9765291, 10727444, 12372595 and 8 more]; SDHA, SDHB, SDHC, SDHD [PMID 6945861, 8682198, 9765290, 9765291, 10727444, 13181903 and 17 more].
SUCLG2 catalyses a step that precedes the step catalysed by DHTKD1 [PMID 2188967, 9727038, 9765290, 9765291, 10727444, 11752427 and 5 more]; DLAT [PMID 3174635, 9045657, 9765290, 9765291, 10727444, 13181903 and 4 more]; DLD [PMID 1429740, 1542694, 2188967, 2914958, 3174635, 7918575 and 22 more]; DLST [PMID 1542694, 2188967, 8076640, 9727038, 9765290, 9765291 and 12 more]; PDHA1, PDHB [PMID 3174635, 9045657, 9765290, 9765291, 10727444, 12372595 and 7 more]; SDHA, SDHB, SDHC, SDHD [PMID 6945861, 8682198, 9765290, 9765291, 10727444, 13181903 and 16 more].
Each of QH2, FADH2 is consumed under control of SDHA, SDHB, SDHC, SDHD.
Coenzyme A is consumed under control of DHTKD1, DLAT, DLD, DLST, PDHA1, PDHB, SUCLG1, SUCLG2.
acetyl-CoA is consumed under control of CS.
Each of hydron, NAD(+), NADH is consumed under control of MDH1.
succinyl-CoA is consumed under control of SUCLG1, SUCLG2.
ATP is consumed under control of PC.
succinic acid is consumed under control of SDHA, SDHB, SDHC, SDHD, SUCLG1, SUCLG2.
FAD is consumed under control of SDHA, SDHB, SDHC, SDHD [PMID 6945861].
hydrogencarbonate is consumed under control of PC [PMID 4826475, 6548474, 9585002, 9597748, 10229653, 12437512 and 4 more].
fumaric acid is consumed under control of FH, SDHA, SDHB, SDHC, SDHD.
oxaloacetic acid is consumed under control of CS, MDH1.
Each of citric acid, cis-aconitic acid is consumed under control of ACO2.
(S)-malic acid is consumed under control of FH, MDH1.
isocitric acid is consumed under control of ACO2, IDH3A, IDH3B, IDH3G.
2-oxoglutaric acid is consumed under control of DHTKD1, DLD, DLST.
pyruvic acid is consumed under control of DLAT, DLD, PC, PDHA1, PDHB.
coenzyme Q10 is consumed under control of SDHA, SDHB, SDHC, SDHD [PMID 8682198, 14249115, 14946179, 15652751, 15987702, 16143825 and 7 more].
Each of QH2, FADH2 is used to produce FAD, coenzyme Q10, succinic acid.
Coenzyme A is used to produce acetyl-CoA, succinyl-CoA.
acetyl-CoA is used to produce Coenzyme A, citric acid.
Each of hydron, NADH is used to produce (S)-malic acid, NAD(+).
succinyl-CoA is used to produce Coenzyme A, succinic acid.
Each of ATP, hydrogencarbonate is used to produce ADP, oxaloacetic acid, phosphate(3-).
succinic acid is used to produce FADH2, QH2, fumaric acid, succinyl-CoA.
NAD(+) is used to produce NADH, hydron, oxaloacetic acid.
Each of FAD, coenzyme Q10 is used to produce FADH2, QH2, fumaric acid.
fumaric acid is used to produce (S)-malic acid, FAD, coenzyme Q10, succinic acid.
oxaloacetic acid is used to produce (S)-malic acid, Coenzyme A, NAD(+), citric acid.
citric acid is used to produce cis-aconitic acid.
(S)-malic acid is used to produce NADH, fumaric acid, hydron, oxaloacetic acid.
isocitric acid is used to produce 2-oxoglutaric acid, cis-aconitic acid.
2-oxoglutaric acid is used to produce succinyl-CoA.
cis-aconitic acid is used to produce citric acid, isocitric acid.
pyruvic acid is used to produce ADP, acetyl-CoA, oxaloacetic acid, phosphate(3-).
ACO2 controls production of cis-aconitic acid, citric acid, isocitric acid.
CS controls production of Coenzyme A, citric acid.
Each of DHTKD1, DLST controls production of succinyl-CoA.
Each of DLAT, PDHA1, PDHB controls production of acetyl-CoA.
DLD controls production of acetyl-CoA, succinyl-CoA.
FH controls production of (S)-malic acid, fumaric acid.
Each of IDH3A, IDH3B, IDH3G controls production of 2-oxoglutaric acid.
MDH1 controls production of (S)-malic acid, NAD(+), NADH, hydron, oxaloacetic acid.
PC controls production of ADP, oxaloacetic acid, phosphate(3-).
Each of SDHA, SDHB, SDHC, SDHD controls production of FADH2, QH2, coenzyme Q10, fumaric acid, succinic acid; FAD [PMID 6945861].
Each of SUCLG1, SUCLG2 controls production of Coenzyme A, succinic acid, succinyl-CoA.
QH2 reacts with FADH2, fumaric acid.
Coenzyme A reacts with 2-oxoglutaric acid, pyruvic acid, succinic acid.
Each of acetyl-CoA, NADH reacts with oxaloacetic acid.
hydron reacts with NADH, oxaloacetic acid.
succinyl-CoA reacts with phosphate(3-).
ATP reacts with hydrogencarbonate, pyruvic acid.
succinic acid reacts with FAD, coenzyme Q10.
NAD(+) reacts with (S)-malic acid.
FAD reacts with coenzyme Q10.
hydrogencarbonate reacts with pyruvic acid.
FADH2 reacts with fumaric acid.
MPC1 controls transport of the chemical pyruvic acid.
Found in complexes with one another: DLAT, DLD, PDHA1, PDHB [PMID 11752427, 11795479, 14681455, 16436377, 19081061, 19240034 and 2 more].
Found in complexes with one another: DHTKD1, DLD, DLST [PMID 29211711].
Found in complexes with one another: SDHA, SDHB, SDHC, SDHD [PMID 11803021, 14681455, 30030361].
Found in complexes with one another: IDH3A, IDH3B, IDH3G [PMID 14555658, 14681455, 28098230, 28139779].
Found in complexes with one another: SUCLG1, SUCLG2 [PMID 14681455, 15234968, 32627745].